Equation: methyl-Co(III)-[quaternary-amine-specific corrinoid protein] + (6S)-5,6,7,8-tetrahydrofolate = Co(I)-[quaternary-amine-specific corrinoid protein] + (6S)-5-methyl-5,6,7,8-tetrahydrofolate + H(+)
Participants:
- methyl-Co(III)-[quaternary-amine-specific corrinoid protein]: GENERIC:17695; reactive part methyl-Co(III) (CHEBI:85035)
- (6S)-5,6,7,8-tetrahydrofolate [(6S)-5,6,7,8-tetrahydrofolate(2−)]: CHEBI:57453; formula C19H21N7O6, charge -2; SMILES Nc1nc2c(c(=O)[nH]1)N[C@@H](CNc1ccc(C(=O)N[C@@H](CCC(=O)[O-])C(=O)[O-])cc1)CN2
- Co(I)-[quaternary-amine-specific corrinoid protein]: GENERIC:17694; reactive part Co(+) (CHEBI:85033)
- (6S)-5-methyl-5,6,7,8-tetrahydrofolate [(6S)-5-methyltetrahydrofolate(2−)]: CHEBI:18608; formula C20H23N7O6, charge -2; SMILES CN1c2c(nc(N)[nH]c2=O)NC[C@@H]1CNc1ccc(C(=O)N[C@@H](CCC(=O)[O-])C(=O)[O-])cc1
- H(+) [hydron]: CHEBI:15378; formula H, charge 1; SMILES [H+]
Reaction SMILES (left to right): C[Co+2].NC1=NC2=C(N[C@@H](CNC3=CC=C(C(=O)N[C@@H](CCC(=O)[O-])C(=O)[O-])C=C3)CN2)C(=O)N1>>[Co+].CN1C2=C(N=C(N)NC2=O)NC[C@@H]1CNC1=CC=C(C(=O)N[C@@H](CCC(=O)[O-])C(=O)[O-])C=C1.[H+]
Status: approved, chemically balanced.

Enzymes curated in Swiss-Prot (1 proteins, 1 organisms):
- Eubacterium limosum: mtqA (P0DX08; physiological direction left-to-right; experimental; PMID:31341018, PMID:32571881)

Literature: PMID:32571881, PMID:31341018

Enzyme classification: EC 2.1.1.389, [methyl-Co(III) quaternary-amine-specific corrinoid protein]--tetrahydrofolate methyltransferase
Cross-references: MetaCyc RXN-21063; KEGG R02289
Rhea entry RHEA:75875.
